Delta1-Piperideine-2-carboxylate
KEGG compound C04092
Also called: 1,2-Didehydropiperidine-2-carboxylate; 1-Piperideine-2-carboxylate

## Properties
  Formula: C6H9NO2
  Exact mass: 127.0633
  Mol weight: 127.1412

## Reactions
  L-Lysine + NAD+ <=> Delta1-Piperideine-2-carboxylate + Ammonia + NADH + H+ (R00445, EC 1.4.1.15)
  L-Pipecolate + NAD+ <=> Delta1-Piperideine-2-carboxylate + NADH + H+ (R02201, EC 1.5.1.1)
  L-Pipecolate + NADP+ <=> Delta1-Piperideine-2-carboxylate + NADPH + H+ (R02203, EC 1.5.1.1, 1.5.1.21)
  6-Amino-2-oxohexanoate <=> Delta1-Piperideine-2-carboxylate + H2O (R04175)

## Pathways
  Lysine degradation (map00310)
  Tropane, piperidine and pyridine alkaloid biosynthesis (map00960)
  Metabolic pathways (map01100)
  Microbial metabolism in diverse environments (map01120)

## Modules
  Lysine degradation, bacteria, L-lysine => D-lysine => succinate (M00960)

## Cross-references
  PubChem: 6784
  ChEBI: 30912
  3DMET: B00677
  NIKKAJI: J395.124C
